Pathway: L-valine degradation
Organism: Streptomyces albus (strain ATCC 21838 / DSM 41398 / FERM P-419 / JCM 4703 / NBRC 107858)

Class: Amino-acid degradation

Member: Valine dehydrogenase, gene vdh, UniProt O69056, EC 1.4.1.23
  L-valine + NAD(+) + H2O = 3-methyl-2-oxobutanoate + NH4(+) + NADH + H(+) [RHEA:30763] PMID:10612726
  Regulation: Inhibited by pyridoxal 5'-phosphate (PLP).
  Location: Cytoplasm
  Function: Oxidative deamination of branched-chain amino acids. Oxidizes L-valine and L-alpha-aminobutyric acid efficiently, and L-alanine and L-isoleucine less efficiently. D-valine and L-glutamate were not substrates for the enzyme. The catabolism of valine is the major source of fatty acid precursors for macrolide biosynthesis and a vital source of antibiotic precursors.
  Evidence for the pathway: experimental (PMID:10612726)
